n8-acetylspermidine
Homo sapiens, Comparative Toxicogenomics Database, MeSH C000715385

Effects on cell and tissue processes:
- [sodium arsenite affects amine metabolic process] which results in increased abundance of n8-acetylspermidine, in Hep G2 Cells (PMID 38734222)
